Relations between molecules in a Homo sapiens pathway from INOH.
These relations were computed from reaction records, so a cited paper may support only one of the underlying steps. Where INOH names a whole class, such as kinases, every member is listed, tested or not.

Found in complexes with one another: CD28, CD80.
Found in complexes with one another: CD28, CD86.

Genes (3): CD28, CD80, CD86

Pathway: CD28 signaling ( CD4 T cell receptor signaling (JNK cascade) )